MIR940 (Homo sapiens): relations recorded in Comparative Toxicogenomics Database

MIR940 is affected by Arsenic [PMID 25304211]; Radon [PMID 23294299]; arsenite(3-) [PMID 22728250]; biphenyl-4-amine [PMID 24857880].